Disease: Familial flecked retina syndrome
KEGG disease H00825
Category: Nervous system disease

The flecked retina syndrome is characterized by multiple deep, yellow to yellowish white fundus lesions of variable size and shape in eyes without vascular or optic nerve disease. Originally this group consisted of four diseases: fundus albipunctatus, fundus flavimaculatus, familial drusen and fleck retina of Kandori. Doyne honeycomb degeneration of retina (DHRD) and Basal laminar drusen (BLD) are included in familial drusen. However, there are far more diseases with fleck-like deposits in the retina, including primary hereditary ocular diseases such as retinitis punctata albescens (RPA) or Bietti's crystalline dystrophy (BCD), neuro-ophthalmologic syndromes such as Kjellin's syndrome, and secondary retinal flecks due to metabolic disorders.

Genes:
* (DHRD) EFEMP1 (EGF-like fibulin extracellular matrix protein 1)
* (BLD) CFH (complement factor H)
* (FA) RDH5 (retinol dehydrogenase 5)
* (FA/RPA) RLBP1 (retinaldehyde binding protein 1)
* (RPA) PRPH2 (peripherin 2)
* (RPA) RHO (rhodopsin)
* (BCD) CYP4V2 (cytochrome P450 family 4 subfamily V member 2)

Pathways:
* Retinol metabolism (hsa00830)
* Phototransduction (hsa04744)

Subgroups:
* Doyne honeycomb degeneration of retina (DHRD)
* Basal laminar drusen (BLD)
* Fundus albipunctatus (FA)
* Retinitis punctata albescens (RPA)
* Bietti crystalline corneoretinal dystrophy (BCD)

Classification:
* Human diseases in ICD-11 classification > 09 Diseases of the visual system > Disorders of the eyeball posterior segment > Disorders of the retina > 9B70  Inherited retinal dystrophies

Cross-references:
* ICD-11: 9B70
* MeSH: C562733
* OMIM: 136880

References:
* Walia S et al. Flecked-retina syndromes. Ophthalmic Genet 30:69-75 (2009) doi:10.1080/13816810802654516
* Haimovici R et al. Symptomatic abnormalities of dark adaptation in patients with EFEMP1 retinal dystrophy (Malattia Leventinese/Doyne honeycomb retinal dystrophy). Eye (Lond) 16:7-15 (2002) doi:10.1038/sj.eye.6700018
* Tsuchiya T et al. A case of sectorial benign flecked retina. Jpn J Ophthalmol 48:72-4 (2004) PMID:14767656 [RDH5]
* Kajiwara K et al. A null mutation in the human peripherin/RDS gene in a family with autosomal dominant retinitis punctata albescens. Nat Genet 3:208-12 (1993) PMID:8485575 [PRPH2]
* Morimura H et al. Recessive mutations in the RLBP1 gene encoding cellular retinaldehyde-binding protein in a form of retinitis punctata albescens. Invest Ophthalmol Vis Sci 40:1000-4 (1999) PMID:10102299 [RLBP1]
